Relations of Homo sapiens CTNS-AS1 in Comparative Toxicogenomics Database, through Pathway Commons

CTNS-AS1 is affected by titanium dioxide [PMID 34973136].